Pathway figure: Hsp90 association with the CWIP components is essential to A. fumigatus thermotolerance
Paper: Aspergillus fumigatus Hsp90 interacts with the main components of the cell wall integrity pathway and cooperates in heat shock and cell wall stress adaptation. Marina Campos Rocha, et al. Cell Microbiol. ;23(2):e13273-e13273. PMC7855945, F8

Caption: PkcA is shown in its activated form, according to the S. cerevisiae model. Activation occurs after the dissociation of the interaction between C1, C2 and pseudosubstrate site (ψ), possible after the priming phosphorylation of the protein at the C-terminal kinase (AGC kinase signature) domain (see text for details), by unidentified kinases in A. fumigatus. The domain organization of the protein and color scheme is shown as in . The HS and congo red (CR) response is thought to emerge mainly from the MidA mechanosensor located at the cell membrane and funneled into Rom2, a guanine nucleotide exchange factor and the small Rho GTPAse Rho1, leading to the activation of PkcA. In the likely absence of DAG stimulation of fungal PkcA via C1 domain, Rho1 can be the linking component that tethers C1A and C1B PkcA domains to the cell membrane, thus suggesting the importance of C1B domain, where the G579R mutation is located (red line). This polypeptide region is important for the interaction of Hsp90 with PkcA since this interaction is abolished in the PkcAG579R isoform (right). A. fumigatus Rho1 is also an Hsp90 client (data not shown in this study). For all recorded physical interactions, Hsp90 chaperone is shown as a homodimer (green) in its closed state, i.e., bound to ATP since we recorded here all the structural and thermodynamic signatures of this protein and ATPase activity. PkcA activates unknown downstream targets in A. fumigatus and the MAP kinase cascade (green arrow), which ends in the quick activation of MpkA upon HS. MpkA is a constitutive Hsp90 client. The phosphorylation of MpkA is highly dependent on a fully functional PkcA (left). MpkA migrates to the nucleus where it phosphorylates and activates the TF RlmA. RlmA is also an Hsp90 partner and the MpkA/Hsp90/RlmA complex reside in the nucleus under physiological or HS condition. Transcriptional targets of RlmA involved in the CW integrity and HS response are activated. HS (right) stimulates the migration (disappearance) of wild-type and mutated PkcA from the cytosol’s hyphal tips. The return (recruitment) of PkcAG579R isoform is faster in comparison to the PkcA isoform. Although this model does not explain if PkcA located at the hyphal tip or other cell compartment under basal conditions is enzymatically active, the faster recruitment of PkcAG579R to the original sites may suggest an inefficient function of the mutated isoform due to the overall alterations in the polypeptide structure that potentially impacts the C1 domain. This diagram is based on data from this article and the following references (, , , , , , , ). Created with BioRender.com.
